Curated chemical-gene interactions, Comparative Toxicogenomics Database
Organism: Rattus norvegicus

Interactions in context:
- Clotrimazole inhibits the reaction [CYP1A2 protein results in increased metabolism of the compound] (PMID 19858067)
- CYP1A2 protein results in increased metabolism of the compound (PMID 19858067)
- Ketoconazole inhibits the reaction [CYP1A2 protein results in increased metabolism of the compound] (PMID 19858067)
- Nifedipine inhibits the reaction [CYP1A2 protein results in increased metabolism of the compound] (PMID 19858067)

Effects on cell and tissue processes:
- [3,4',5-trimethoxystilbene results in decreased xenobiotic metabolic process] which results in decreased alkylation of the compound, in Hepatocytes, Cell Line, Tumor (PMID 27159630)
- [3,5-dihydroxy-4'-methoxystilbene results in decreased xenobiotic metabolic process] which results in decreased alkylation of the compound, in Hepatocytes, Cell Line, Tumor (PMID 27159630)
- [alpha-naphthoflavone results in decreased xenobiotic metabolic process] which results in decreased alkylation of the compound, in Hepatocytes, Cell Line, Tumor (PMID 27159630)
- [Resveratrol analog results in decreased xenobiotic metabolic process] which results in decreased alkylation of the compound, in Hepatocytes, Cell Line, Tumor (PMID 27159630)
- [Resveratrol results in decreased xenobiotic metabolic process] which results in decreased alkylation of the compound, in Hepatocytes, Cell Line, Tumor (PMID 27159630)

Compound: 3-cyano-7-ethoxycoumarin (MeSH C057714)
